# ATP-dependent RNA helicase DDX51 (gene DDX51, UniProt Q8N8A6, HMDBP11682, locus 12q24.33); also called DEAD box protein 51

Organism: Homo sapiens
EC: 3.6.4.13
Specific function: ATP-binding RNA helicase involved in the biogenesis of 60S ribosomal subunits (By similarity).

## Associated metabolites
Adenosine triphosphate; Water; ADP; Phosphate

## Gene Ontology
Biological process: rRNA processing
Cellular component: nucleolus
Molecular function: ATP binding; RNA binding; ATP-dependent helicase activity